Biosynthetic pathways of Galf
Biosynthesis of Galactofuranose in Kinetoplastids:  Novel Therapeutic Targets for Treating Leishmaniasis and Chagas' Disease. Michelle Oppenheimer, et al. Enzyme Res. 2011;2011:415976. PMC3112513, F2

Biosynthetic pathways of Galf. (a) In the Leloir pathway, Gal is transported to the cytoplasm where it is converted to galactose-1-phosphate by galactokinase (GK). Galactose-1-phosphate uridyl transferase (GalPUT) and UDP-Glc 4′ epimerase (GalE) are involved in the synthesis of UDP-galactose. (b) Alternatively, galactose can be directly converted to UDP-galactose by the Isselbacher pathway by UDP-sugar pyrophosphorylase (USP). (c) UDP-Galactose is then converted to UDP-Galf by UDP-galactopyranose mutase (UGM), and UDP-Galf is subsequently added to the glycocalyx by Galactofuranosyl transferases (GalfT).

Candidate Homo sapiens genes, from OCR of the figure and alias matching: VCAN, GALE
